Organism: Homo sapiens
Source: UbiBrowser, known E3 ligase substrates

Substrates (5):
- DTX1 (deltex E3 ubiquitin ligase 1): PMID 15684388
- FOSL2 (FOS like 2, AP-1 transcription factor subunit): PMID 15558021
- JUN (Jun proto-oncogene, AP-1 transcription factor subunit): PMID 17101801
- MAPK1 (mitogen-activated protein kinase 1): PMID 12049732
- MAPK3 (mitogen-activated protein kinase 3): PMID 12049732

E3 family: RING
E3 ubiquitin ligase: MAP3K1 (mitogen-activated protein kinase kinase kinase 1)
